High-throughput cluster 68
Organism: Saccharomyces cerevisiae S288C
Source: YHTP2008, clusters from affinity purification and mass spectrometry

Subunits:
TFC1
TFC3
TFC4
TFC6
TFC7
TFC8

Related known complex: TFIIIC